CFI (Homo sapiens): relations recorded in Comparative Toxicogenomics Database
Pathway Commons computed the links between genes from records about chemicals. Many just mean that two genes share a chemical or a treatment in the cited papers.

CFI has its state changed by ABCG2 [PMID 23896426, 37660740]; ATOX1 [PMID 23896426, 32278528]; ATP7A [PMID 11350187, 14985339, 15467011, 15923132, 21336677, 23345593 and 5 more]; ATP7B [PMID 16549536, 23896426, 24368744, 24522273, 32278528]; CA1 [PMID 23720494, 23896426]; CLDN3 [PMID 23053666, 23896426]; CLDN4 [PMID 23053666, 23896426]; EGF [PMID 1502195, 23896426]; ESR1 [PMID 23896426, 31689473]; GCLC [PMID 23896426]; HSPA1B [PMID 16513158, 23896426]; IFNA1 [PMID 16005709, 23896426]; IFNA13 [PMID 16005709, 23896426]; IFNG [PMID 19306086, 23896426]; IL1A [PMID 1502195, 9278552, 23896426]; IL1B [PMID 1502195, 23896426]; IL6 [PMID 16513158, 20471814, 21333594, 23896426]; LEP [PMID 10965932, 23896426]; MCOLN1 [PMID 20864526, 23896426]; MIR182 [PMID 22045813, 23896426]; MIR183 [PMID 22045813, 23896426]; MIR96 [PMID 22045813, 23896426]; MT1A [PMID 22995156, 23896426]; MT2A [PMID 20303360, 21328412, 23896426]; MTHFR [PMID 23896426, 24583748].
CFI has its state changed by NBDY [PMID 23720494, 23896426]; NGB [PMID 19154338, 23896426]; PPCDC [PMID 23720494, 23896426]; PSEN1 [PMID 21239495, 23896426]; SCO1 [PMID 21563821, 23896426]; SCO2 [PMID 21563821, 23345593, 23896426]; SELENBP1 [PMID 23720494, 23896426]; SLC11A2 [PMID 12388109, 19306086, 22562489, 23896426, 28904291]; SLC30A1 [PMID 18615482, 23896426]; SLC30A2 [PMID 17065149, 17126599, 17349999, 19494234, 19496757, 23896426]; SLC30A3 [PMID 17349999, 23896426]; SLC30A5 [PMID 17234632, 23896426]; SLC30A8 [PMID 16984975, 23896426]; SLC31A1 [PMID 23896426, 25594011, 32278528]; SLC31A2 [PMID 23896426, 24522273]; SLC39A1 [PMID 11301334, 12888280, 14525987, 15322118, 17126599, 23896426 and 1 more]; SLC39A14 [PMID 23896426, 28904291]; SLC39A4 [PMID 12801924, 14709598, 15322118, 17126599, 17202136, 23896426]; SLC39A6 [PMID 12839489, 17126599, 18272141, 23896426]; SLC39A8 [PMID 18390834, 22345571, 23896426, 26102734, 34822840]; SLC47A1 [PMID 23896426, 27871888]; SLC47A2 [PMID 23896426, 27871888]; SLC8A1 [PMID 10329968, 23896426]; SMIM1 [PMID 23720494, 23896426]; TNF [PMID 7532385, 16513158, 19306086, 22345571, 23896426].
CFI has its state changed by TRPM7 [PMID 23896426, 30770447, 32080757]; TRPV5 [PMID 23896426, 23968883]; TRPV6 [PMID 21146870, 23896426, 23968883].
CFI is affected by 2,2',5,5'-tetrachlorobiphenyl [PMID 36804509]; 4,4'-sulfonyldiphenol [PMID 27685785]; Arsenic Trioxide [PMID 29633893]; Copper; N(alpha)-methyl-L-tryptophan [PMID 31054353]; S-(1,2-dichlorovinyl)-L-cysteine [PMID 33725128]; Zinc deficiency; aldehyde [PMID 25014914]; all-trans-retinoic acid [PMID 23830798]; atrazine [PMID 22378314]; azathioprine [PMID 22623647]; benzo[a]pyrene [PMID 27901495, 32234424]; benzo[a]pyrene diol epoxide I [PMID 19150397]; bis(2-ethylhexyl) phthalate [PMID 31163220]; bisphenol A [PMID 30903817]; butanal [PMID 26079696]; cadmium atom [PMID 35301059]; calcitriol [PMID 26485663]; cobalt dichloride [PMID 19320972, 24386269]; copper(II) sulfate [PMID 19549813]; cyclosporin A [PMID 20106945, 23830897, 25562108, 27989131]; cylindrospermopsin [PMID 24921660]; dicrotophos [PMID 28302478]; doxorubicin [PMID 29803840]; genistein [PMID 26865667, 32186404].
CFI is affected by lead(0) [PMID 28903495]; methylmercury chloride [PMID 34089799]; nickel atom; paracetamol [PMID 29067470]; pentanal [PMID 26079696]; perfluorooctanoic acid [PMID 26879310]; propanal [PMID 26079696]; quercetin [PMID 21632981]; silicon dioxide [PMID 25895662]; temozolomide [PMID 31758290]; tert-butyl hydroperoxide [PMID 15336504]; tris(2-butoxyethyl) phosphate [PMID 29024780]; valproic acid [PMID 23179753, 27188386, 29154799].